Cellular products dependent on FabY (i.e., FabH-type) activity in P
Fatty Acid Biosynthesis in Pseudomonas aeruginosa Is Initiated by the FabY Class of β-Ketoacyl Acyl Carrier Protein Synthases. Yanqiu Yuan, et al. J Bacteriol. 2012 Oct;194(19):5171-5184. PMC3457228, F10

Cellular products dependent on FabY (i.e., FabH-type) activity in P. aeruginosa PAO1. The β-acetoacetyl-ACP product of FabY is used as a primer for elongation by the FAS elongation machinery, whose products are directly incorporated into a multitude of essential cell components, cofactors, and quorum sensing (QS) signaling molecules. Some exoproducts, including rhamnolipids, are dependent on fatty acid precursors as well as being subject to transcriptional QS regulation. Molecular fragments originating from FabY enzymatic activity are shown in bold type (blue, red, or green). The depicted biotin pathway in P. aeruginosa PAO1 is based on the proposed bioC and/or bioH pathway of E. coli (). E2, (α)-ketoacid dehydrogenase subunit E2-containing lipoylation domain.

Possible Homo sapiens genes, matched automatically to the figure's text: NDUFAB1
